Equation: all-trans-heptaprenyl diphosphate + 4-hydroxybenzoate = 4-hydroxy-3-(all-trans-heptaprenyl)benzoate + diphosphate
Participants:
- all-trans-heptaprenyl diphosphate [all-trans-heptaprenyl diphosphate(3−)]: CHEBI:58206; formula C35H57O7P2, charge -3; SMILES CC(C)=CCC/C(C)=C/CC/C(C)=C/CC/C(C)=C/CC/C(C)=C/CC/C(C)=C/CC/C(C)=C/COP(=O)([O-])OP(=O)([O-])[O-]
- 4-hydroxybenzoate: CHEBI:17879; formula C7H5O3, charge -1; SMILES O=C([O-])c1ccc(O)cc1
- 4-hydroxy-3-(all-trans-heptaprenyl)benzoate [4-hydroxy-3-all-trans-heptaprenylbenzoate]: CHEBI:84496; formula C42H61O3, charge -1; SMILES CC(C)=CCC/C(C)=C/CC/C(C)=C/CC/C(C)=C/CC/C(C)=C/CC/C(C)=C/CC/C(C)=C/Cc1cc(C(=O)[O-])ccc1O
- diphosphate [diphosphate(3−)]: CHEBI:33019; formula HO7P2, charge -3; SMILES O=P([O-])([O-])OP(=O)([O-])O
Reaction SMILES (left to right): CC(C)=CCC/C(C)=C/CC/C(C)=C/CC/C(C)=C/CC/C(C)=C/CC/C(C)=C/CC/C(C)=C/COP(=O)([O-])OP(=O)([O-])[O-].O=C([O-])C1=CC=C(O)C=C1>>CC(C)=CCC/C(C)=C/CC/C(C)=C/CC/C(C)=C/CC/C(C)=C/CC/C(C)=C/CC/C(C)=C/CC1=CC(C(=O)[O-])=CC=C1O.O=P([O-])([O-])OP(=O)([O-])O
Status: approved, chemically balanced.
Specific form of: an all-trans-polyprenyl diphosphate + 4-hydroxybenzoate = a 4-hydroxy-3-(all-trans-polyprenyl)benzoate + diphosphate (RHEA:44504)

Literature: PMID:17482885, PMID:16501255, PMID:24911838

Enzyme classification: EC 2.5.1.39, 4-hydroxybenzoate polyprenyltransferase
Gene Ontology function: GO:0008412 4-hydroxybenzoate polyprenyltransferase activity
Cross-references: MetaCyc RXN-9222
Rhea entry RHEA:44560.
